One subsystem of Immanuel2024 - Bacillus subtilis Levan Biosynthesis (BioModels MODEL2504110001), a genome-scale metabolic model of Bacillus subtilis: 244 reactions and 232 genes (part 2 of 2).

123. guanine transport in via proton symport
   Guanine [extracellular] + H [extracellular] => Guanine [cytoplasm or Unknown] + H [cytoplasm or Unknown]
   Genes: BG12811 or BG13864

124. H2O transport via diffusion
   H2O [extracellular] <=> H2O [cytoplasm or Unknown]

125. hexanesulfonate transport via ABC system
   ATP [cytoplasm or Unknown] + H2O [cytoplasm or Unknown] + hexanesulfonate [extracellular] => ADP [cytoplasm or Unknown] + H [cytoplasm or Unknown] + hexanesulfonate [cytoplasm or Unknown] + Phosphate [cytoplasm or Unknown]
   Genes: BG10656 and BG12232 and BG10657

126. mercury transport
   Mercury charged 2 [extracellular] <=> Mercury charged 2 [cytoplasm or Unknown]
   Genes: BG14107

127. L histidine transport in via proton symport
   H [extracellular] + L_Histidine [extracellular] => H [cytoplasm or Unknown] + L_Histidine [cytoplasm or Unknown]
   Genes: BG11101 or BG12750

128. hydroquinone transport inout via proton symport
   H [extracellular] + Hydroquinone [extracellular] <=> H [cytoplasm or Unknown] + Hydroquinone [cytoplasm or Unknown]

129. hypoxanthine transport in via proton symport
   H [extracellular] + Hypoxanthine [extracellular] => H [cytoplasm or Unknown] + Hypoxanthine [cytoplasm or Unknown]
   Genes: BG12811 or BG13864

130. isocitrate transport inout via proton symport
   H [extracellular] + Isocitrate [extracellular] <=> H [cytoplasm or Unknown] + Isocitrate [cytoplasm or Unknown]
   Genes: BG11832

131. L isoleucine transport in via proton symport
   H [extracellular] + L_Isoleucine [extracellular] => H [cytoplasm or Unknown] + L_Isoleucine [cytoplasm or Unknown]
   Genes: BG11918 or (BG11915 and BG11916) or BG12573

132. inositol transport in via proton symport
   H [extracellular] + myo_Inositol [extracellular] => H [cytoplasm or Unknown] + myo_Inositol [cytoplasm or Unknown]
   Genes: BG12802 or BG11122

133. inosine transport in via proton symport reversible
   H [extracellular] + Inosine [extracellular] <=> H [cytoplasm or Unknown] + Inosine [cytoplasm or Unknown]
   Genes: BG12548

134. Isethionate transport via ABC system
   ATP [cytoplasm or Unknown] + H2O [cytoplasm or Unknown] + Isethionate [extracellular] => ADP [cytoplasm or Unknown] + H [cytoplasm or Unknown] + Isethionate [cytoplasm or Unknown] + Phosphate [cytoplasm or Unknown]
   Genes: BG10656 and BG12232 and BG10657

135. lanthionine transport via ABC system
   ATP [cytoplasm or Unknown] + H2O [cytoplasm or Unknown] + Lanthionine [extracellular] => ADP [cytoplasm or Unknown] + H [cytoplasm or Unknown] + Lanthionine [cytoplasm or Unknown] + Phosphate [cytoplasm or Unknown]

136. Lactose transport out via ABC system
   ATP [cytoplasm or Unknown] + H2O [cytoplasm or Unknown] + Lactose [extracellular] => ADP [cytoplasm or Unknown] + H [cytoplasm or Unknown] + Lactose [cytoplasm or Unknown] + Phosphate [cytoplasm or Unknown]
   Genes: BG12849 and BG12850 and BG12851

137. cysteate transport via ABC system
   L_Cysteate [extracellular] + ATP [cytoplasm or Unknown] + H2O [cytoplasm or Unknown] => L_Cysteate [cytoplasm or Unknown] + ADP [cytoplasm or Unknown] + H [cytoplasm or Unknown] + Phosphate [cytoplasm or Unknown]
   Genes: BG10656 and BG12232 and BG10657

138. L leucine transport inout via proton symport
   H [extracellular] + L_Leucine [extracellular] <=> H [cytoplasm or Unknown] + L_Leucine [cytoplasm or Unknown]
   Genes: (BG11915 and BG11916) or BG12573 or BG11918

139. lipoic acid transport via ABC system
   ATP [cytoplasm or Unknown] + H2O [cytoplasm or Unknown] + Lipoate [extracellular] => ADP [cytoplasm or Unknown] + H [cytoplasm or Unknown] + Lipoate [cytoplasm or Unknown] + Phosphate [cytoplasm or Unknown]

140. L lysine transport out via proton antiport reversible
   H [extracellular] + L_Lysine [cytoplasm or Unknown] <=> H [cytoplasm or Unknown] + L_Lysine [extracellular]
   Genes: BG13100

141. Maltotriose transport via ABC system, EC 3.6.3
   ATP [cytoplasm or Unknown] + H2O [cytoplasm or Unknown] + Maltotriose [extracellular] => ADP [cytoplasm or Unknown] + H [cytoplasm or Unknown] + Maltotriose [cytoplasm or Unknown] + Phosphate [cytoplasm or Unknown]

142. maltose transport via ABC system, EC 3.6.3.19
   ATP [cytoplasm or Unknown] + H2O [cytoplasm or Unknown] + Maltose [extracellular] => ADP [cytoplasm or Unknown] + H [cytoplasm or Unknown] + Maltose [cytoplasm or Unknown] + Phosphate [cytoplasm or Unknown]
   Genes: (BG12416 and BG12417 and BG12418) or (BG12436 and BG12437 and BG12438) or (BG12564 and BG12565 and BG12625)

143. D malate transport in via proton symport
   H [extracellular] + D_Malate [extracellular] => H [cytoplasm or Unknown] + D_Malate [cytoplasm or Unknown]

144. L malate transport in via proton symport
   H [extracellular] + L_Malate [extracellular] => H [cytoplasm or Unknown] + L_Malate [cytoplasm or Unknown]
   Genes: BG12075 or BG12546 or BG12951

145. Namalate symporter
   L_Malate [extracellular] + Sodium [extracellular] => L_Malate [cytoplasm or Unknown] + Sodium [cytoplasm or Unknown]
   Genes: BG12353

146. MAN1P transport inout via proton symport
   H [extracellular] + D Mannose 1 phosphate [extracellular] <=> H [cytoplasm or Unknown] + D Mannose 1 phosphate [cytoplasm or Unknown]

147. MAN6P transport inout via proton symport
   H [extracellular] + D Mannose 6 phosphate [extracellular] <=> H [cytoplasm or Unknown] + D Mannose 6 phosphate [cytoplasm or Unknown]

148. D mannose transport in via proton symport
   H [extracellular] + D_Mannose [extracellular] => H [cytoplasm or Unknown] + D_Mannose [cytoplasm or Unknown]
   Genes: BG13075

149. melibiose transport in via symport
   H [extracellular] + Melibiose [extracellular] => H [cytoplasm or Unknown] + Melibiose [cytoplasm or Unknown]

150. D methionine transport via ABC system
   ATP [cytoplasm or Unknown] + H2O [cytoplasm or Unknown] + D_Methionine [extracellular] => ADP [cytoplasm or Unknown] + H [cytoplasm or Unknown] + D_Methionine [cytoplasm or Unknown] + Phosphate [cytoplasm or Unknown]
   Genes: (BG13884 and BG13885 and BG13886 and BG13887 and BG12604) or (BG14013 and BG14014 and BG14015)

151. L methionine R oxide transport via ABC system
   ATP [cytoplasm or Unknown] + H2O [cytoplasm or Unknown] + L methionine R oxide [extracellular] => ADP [cytoplasm or Unknown] + H [cytoplasm or Unknown] + L methionine R oxide [cytoplasm or Unknown] + Phosphate [cytoplasm or Unknown]
   Genes: (BG14013 and BG14014 and BG14015) or (BG13884 and BG13885 and BG13886 and BG13887 and BG12604)

152. L methionine S oxide transport via ABC system
   ATP [cytoplasm or Unknown] + H2O [cytoplasm or Unknown] + L Methionine S oxide [extracellular] => ADP [cytoplasm or Unknown] + H [cytoplasm or Unknown] + L Methionine S oxide [cytoplasm or Unknown] + Phosphate [cytoplasm or Unknown]
   Genes: (BG14013 and BG14014 and BG14015) or (BG13884 and BG13885 and BG13886 and BG13887 and BG12604)

153. manganese transport via ABC system, EC 3.6.3.35
   ATP [cytoplasm or Unknown] + H2O [cytoplasm or Unknown] + Mn2 [extracellular] => ADP [cytoplasm or Unknown] + H [cytoplasm or Unknown] + Mn2 [cytoplasm or Unknown] + Phosphate [cytoplasm or Unknown]
   Genes: BG13851 and BG13852 and BG13853 and BG13854

154. manganese transport in via proton symport
   H [extracellular] + Mn2 [extracellular] => H [cytoplasm or Unknown] + Mn2 [cytoplasm or Unknown]
   Genes: BG12065

155. molybdate transport via ABC system, EC 3.6.3.29
   ATP [cytoplasm or Unknown] + H2O [cytoplasm or Unknown] + Molybdate [extracellular] => ADP [cytoplasm or Unknown] + H [cytoplasm or Unknown] + Molybdate [cytoplasm or Unknown] + Phosphate [cytoplasm or Unknown]
   Genes: BG14093 and BG14094 and BG14095

156. MOPS transport via ABC system
   ATP [cytoplasm or Unknown] + H2O [cytoplasm or Unknown] + MOPS [extracellular] => ADP [cytoplasm or Unknown] + H [cytoplasm or Unknown] + MOPS [cytoplasm or Unknown] + Phosphate [cytoplasm or Unknown]
   Genes: BG10656 and BG12232 and BG10657

157. methanesulfonate transport via ABC system
   ATP [cytoplasm or Unknown] + H2O [cytoplasm or Unknown] + Methanesulfonate [extracellular] => ADP [cytoplasm or Unknown] + H [cytoplasm or Unknown] + Methanesulfonate [cytoplasm or Unknown] + Phosphate [cytoplasm or Unknown]
   Genes: BG10656 and BG12232 and BG10657

158. Nicotinic acid uptake
   Nicotinate [extracellular] => Nicotinate [cytoplasm or Unknown]

159. sodium transport out via ABC system, EC 3.6.3.15, 3.6.3.7
   ATP [cytoplasm or Unknown] + H2O [cytoplasm or Unknown] + Sodium [cytoplasm or Unknown] => ADP [cytoplasm or Unknown] + H [cytoplasm or Unknown] + Sodium [extracellular] + Phosphate [cytoplasm or Unknown]
   Genes: BG11338 and BG11339

160. sodium transport out via proton antiport
   H [extracellular] + Sodium [cytoplasm or Unknown] => H [cytoplasm or Unknown] + Sodium [extracellular]
   Genes: BG12355 or BG12997 or BG12356 or BG12357 or BG12345 or BG14181 or BG12344 or BG12343 or BG13044 or BG14098 or BG13146

161. ammonium transport via diffusion
   Ammonium [extracellular] <=> Ammonium [cytoplasm or Unknown]
   Genes: BG10869

162. nitrate transport in via proton symport
   H [extracellular] + Nitrate [extracellular] => H [cytoplasm or Unknown] + Nitrate [cytoplasm or Unknown]
   Genes: BG11093

163. O2 transport in via diffusion
   O2 [extracellular] <=> O2 [cytoplasm or Unknown]

164. ornithine transport in via proton symport
   H [extracellular] + L_Ornithine [extracellular] => H [cytoplasm or Unknown] + L_Ornithine [cytoplasm or Unknown]
   Genes: BG14154

165. Palatinose transport in via proton symport
   H [extracellular] + Palatinose [extracellular] => H [cytoplasm or Unknown] + Palatinose [cytoplasm or Unknown]

166. Phosphoenolpyruvate transport in via proton symport
   H [extracellular] + Phosphoenolpyruvate [extracellular] <=> H [cytoplasm or Unknown] + Phosphoenolpyruvate [cytoplasm or Unknown]

167. N Acetyl D glucosamine transport via PEPPyr PTS
   N Acetyl D glucosamine [extracellular] + Phosphoenolpyruvate [cytoplasm or Unknown] => N Acetyl D glucosamine 6 phosphate [cytoplasm or Unknown] + Pyruvate [cytoplasm or Unknown]
   Genes: BG12941 and BG10200 and BG10201

168. pyruvate reversible transport via proton symport
   H [extracellular] + Pyruvate [extracellular] <=> H [cytoplasm or Unknown] + Pyruvate [cytoplasm or Unknown]

169. arbutin transport via PEPPyr PTS
   Arbutin [extracellular] + Phosphoenolpyruvate [cytoplasm or Unknown] => Arbutin 6 phosphate [cytoplasm or Unknown] + Pyruvate [cytoplasm or Unknown]
   Genes: BG10934 and BG10200 and BG10201

170. cellobiose transport via PEPPyr PTS
   cellobiose [extracellular] + Phosphoenolpyruvate [cytoplasm or Unknown] => 6 Phospho beta D glucosyl 1 4 D glucose [cytoplasm or Unknown] + Pyruvate [cytoplasm or Unknown]
   Genes: (BG10200 and BG10201 and BG10562) or (BG10200 and BG10201 and BG12190 and BG12191 and BG12192) or (BG11349 and BG11347 and BG11348 and BG10200 and BG10201)

171. D fructose transport via PEPPyr PTS
   D_Fructose [extracellular] + Phosphoenolpyruvate [cytoplasm or Unknown] => D Fructose 1 phosphate [cytoplasm or Unknown] + Pyruvate [cytoplasm or Unknown]
   Genes: (BG10316 and BG10317 and BG10318 and BG10319 and BG10200 and BG10201) or (BG11938 and BG10200 and BG10201)

172. Galactitol transport via PEPPyr PTS
   Galactitol [extracellular] + Phosphoenolpyruvate [cytoplasm or Unknown] => Galactitol 1 phosphate [cytoplasm or Unknown] + Pyruvate [cytoplasm or Unknown]

173. D glucosamine transport via PEPPyr PTS
   D_Glucosamine [extracellular] + Phosphoenolpyruvate [cytoplasm or Unknown] => D Glucosamine 6 phosphate [cytoplasm or Unknown] + Pyruvate [cytoplasm or Unknown]
   Genes: BG11014 and BG10200 and BG10201

174. D glucose transport via PEPPyr PTS
   D_Glucose [extracellular] + Phosphoenolpyruvate [cytoplasm or Unknown] => D Glucose 6 phosphate [cytoplasm or Unknown] + Pyruvate [cytoplasm or Unknown]
   Genes: BG10198 and BG10200 and BG10201

175. maltose transport via PEPPyr PTS
   Maltose [extracellular] + Phosphoenolpyruvate [cytoplasm or Unknown] => Maltose 6 phosphate [cytoplasm or Unknown] + Pyruvate [cytoplasm or Unknown]
   Genes: BG11848 and BG10200 and BG10201

176. D mannose transport via PEPPyr PTS
   D_Mannose [extracellular] + Phosphoenolpyruvate [cytoplasm or Unknown] => D Mannose 6 phosphate [cytoplasm or Unknown] + Pyruvate [cytoplasm or Unknown]
   Genes: BG13176 and BG10200 and BG10201

177. mannitol transport via PEPPyr PTS
   D_Mannitol [extracellular] + Phosphoenolpyruvate [cytoplasm or Unknown] => D Mannitol 1 phosphate [cytoplasm or Unknown] + Pyruvate [cytoplasm or Unknown]
   Genes: BG11215 and BG10200 and BG10201

178. salicin transport via PEPPyr PTS
   Phosphoenolpyruvate [cytoplasm or Unknown] + Salicin [extracellular] => Pyruvate [cytoplasm or Unknown] + Salicin 6 phosphate [cytoplasm or Unknown]
   Genes: BG10934 and BG10200 and BG10201

179. sucrose transport via PEPPyr PTS
   Phosphoenolpyruvate [cytoplasm or Unknown] + Sucrose [extracellular] => Pyruvate [cytoplasm or Unknown] + Sucrose 6 phosphate [cytoplasm or Unknown]
   Genes: (BG10200 and BG10201 and BG10595) or (BG10200 and BG10201 and BG11567)

180. trehalose transport via PEPPyr PTS, EC 2.7.1.69
   Phosphoenolpyruvate [cytoplasm or Unknown] + Trehalose [extracellular] => Pyruvate [cytoplasm or Unknown] + alpha alpha Trehalose 6 phosphate [cytoplasm or Unknown]
   Genes: BG10200 and BG10201 and BG11009

181. L phenylalanine transport inout via proton symport
   H [extracellular] + L_Phenylalanine [extracellular] <=> H [cytoplasm or Unknown] + L_Phenylalanine [cytoplasm or Unknown]

182. phosphate transport via ABC system, EC 3.6.3.27
   ATP [cytoplasm or Unknown] + H2O [cytoplasm or Unknown] + Phosphate [extracellular] => ADP [cytoplasm or Unknown] + H [cytoplasm or Unknown] + 2 Phosphate [cytoplasm or Unknown]
   Genes: BG11377 and BG11378 and BG11379 and BG11376 and BG11375

183. phosphate transport inout via proton symporter
   H [extracellular] + Phosphate [extracellular] <=> H [cytoplasm or Unknown] + Phosphate [cytoplasm or Unknown]
   Genes: BG13226

184. phosphate transport in via three Na symporter
   3 Sodium [extracellular] + Phosphate [extracellular] => 3 Sodium [cytoplasm or Unknown] + Phosphate [cytoplasm or Unknown]
   Genes: BG11647

185. Pantothenate reversible transport via proton symport
   H [extracellular] + R Pantothenate [extracellular] <=> H [cytoplasm or Unknown] + R Pantothenate [cytoplasm or Unknown]
   Genes: BG10577

186. propionate transport inout via proton symport
   H [extracellular] + Propionate [extracellular] <=> H [cytoplasm or Unknown] + Propionate [cytoplasm or Unknown]

187. diphosphate transport in via ABC system
   ATP [cytoplasm or Unknown] + H2O [cytoplasm or Unknown] + Diphosphate [extracellular] => ADP [cytoplasm or Unknown] + H [cytoplasm or Unknown] + Phosphate [cytoplasm or Unknown] + Diphosphate [cytoplasm or Unknown]

188. Uric acid permease
   H [extracellular] + Urate [extracellular] => H [cytoplasm or Unknown] + Urate [cytoplasm or Unknown]
   Genes: BG13985 or BG13984

189. proline betaine transport in via ABC system, EC 3.6.3.32
   ATP [cytoplasm or Unknown] + H2O [cytoplasm or Unknown] + proline_betaine [extracellular] => ADP [cytoplasm or Unknown] + H [cytoplasm or Unknown] + Phosphate [cytoplasm or Unknown] + proline_betaine [cytoplasm or Unknown]
   Genes: (BG11370 and BG11371 and BG11372) or (BG12637 and BG12638 and BG12639 and BG12640)

190. L proline transport in via proton symport
   H [extracellular] + L_Proline [extracellular] => H [cytoplasm or Unknown] + L_Proline [cytoplasm or Unknown]
   Genes: BG12641 or BG13891 or BG12013 or BG13535

191. D O Phosphoserine transport inout via proton symport
   H [extracellular] + D O Phosphoserine [extracellular] <=> H [cytoplasm or Unknown] + D O Phosphoserine [cytoplasm or Unknown]

192. O Phospho L serine transport in via proton symport
   H [extracellular] + O Phospho L serine [extracellular] <=> H [cytoplasm or Unknown] + O Phospho L serine [cytoplasm or Unknown]

193. Puromycin efflux via ABC system
   ATP [cytoplasm or Unknown] + H2O [cytoplasm or Unknown] + Puromycin [cytoplasm or Unknown] => ADP [cytoplasm or Unknown] + H [cytoplasm or Unknown] + Phosphate [cytoplasm or Unknown] + Puromycin [extracellular]
   Genes: BG12002

194. Raffinose transport in via proton symport
   H [extracellular] + Raffinose [extracellular] => H [cytoplasm or Unknown] + Raffinose [cytoplasm or Unknown]

195. riboflavin transport inout via proton symport
   H [extracellular] + Riboflavin [extracellular] <=> H [cytoplasm or Unknown] + Riboflavin [cytoplasm or Unknown]

196. L rhamnose transport via proton symport
   H [extracellular] + L_Rhamnose [extracellular] => H [cytoplasm or Unknown] + L_Rhamnose [cytoplasm or Unknown]

197. D sorbitol transport in via proton symport
   H [extracellular] + D_Sorbitol [extracellular] => H [cytoplasm or Unknown] + D_Sorbitol [cytoplasm or Unknown]
   Genes: BG12795

198. D serine transport inout via proton symport
   H [extracellular] + D_Serine [extracellular] <=> H [cytoplasm or Unknown] + D_Serine [cytoplasm or Unknown]

199. L serine transport in via proton symport
   H [extracellular] + L_Serine [extracellular] => H [cytoplasm or Unknown] + L_Serine [cytoplasm or Unknown]

200. sulfate transport in via proton symport
   H [extracellular] + Sulfate [extracellular] => H [cytoplasm or Unknown] + Sulfate [cytoplasm or Unknown]
   Genes: BG11562 or BG13377 or BG12411

201. spermidine transport out via proton antiport
   H [extracellular] + Spermidine [cytoplasm or Unknown] => H [cytoplasm or Unknown] + Spermidine [extracellular]
   Genes: BG10905

202. L sorbose reversible transport
   L_Sorbose [extracellular] <=> L_Sorbose [cytoplasm or Unknown]

203. succinate transporter inout via proton symport
   H [extracellular] + Succinate [extracellular] <=> H [cytoplasm or Unknown] + Succinate [cytoplasm or Unknown]
   Genes: BG12951 or BG12075

204. sulfoacetate transport via ABC system
   ATP [cytoplasm or Unknown] + H2O [cytoplasm or Unknown] + Sulfoacetate [extracellular] => ADP [cytoplasm or Unknown] + H [cytoplasm or Unknown] + Phosphate [cytoplasm or Unknown] + Sulfoacetate [cytoplasm or Unknown]
   Genes: BG10656 and BG12232 and BG10657

205. taurine transport via ABC system, EC 3.6.3.36
   ATP [cytoplasm or Unknown] + H2O [cytoplasm or Unknown] + Taurine [extracellular] => ADP [cytoplasm or Unknown] + H [cytoplasm or Unknown] + Phosphate [cytoplasm or Unknown] + Taurine [cytoplasm or Unknown]
   Genes: BG10656 and BG12232 and BG10657

206. thioglycolate transport via ABC system
   ATP [cytoplasm or Unknown] + H2O [cytoplasm or Unknown] + Thioglycolate [extracellular] => ADP [cytoplasm or Unknown] + H [cytoplasm or Unknown] + Phosphate [cytoplasm or Unknown] + Thioglycolate [cytoplasm or Unknown]

207. thymidine transport in via proton symport
   H [extracellular] + Thymidine [extracellular] => H [cytoplasm or Unknown] + Thymidine [cytoplasm or Unknown]
   Genes: BG11150 or BG10984 or BG14047

208. thymine transport inout via proton symport
   H [extracellular] + Thymine [extracellular] <=> H [cytoplasm or Unknown] + Thymine [cytoplasm or Unknown]

209. L threonine transport in via proton symport
   H [extracellular] + L_Threonine [extracellular] => H [cytoplasm or Unknown] + L_Threonine [cytoplasm or Unknown]

210. TMP transport inout via proton symport
   H [extracellular] + Trimetaphosphate [extracellular] <=> H [cytoplasm or Unknown] + Trimetaphosphate [cytoplasm or Unknown]

211. L tryptophan transport in via proton symport
   H [extracellular] + L_Tryptophan [extracellular] => H [cytoplasm or Unknown] + L_Tryptophan [cytoplasm or Unknown]
   Genes: BG12983

212. L tyrosine transport inout via proton symport
   H [extracellular] + L_Tyrosine [extracellular] <=> H [cytoplasm or Unknown] + L_Tyrosine [cytoplasm or Unknown]

213. UMP transport in via proton symport
   H [extracellular] + UMP [extracellular] <=> H [cytoplasm or Unknown] + UMP [cytoplasm or Unknown]

214. uracil transport inout via proton symport
   H [extracellular] + Uracil [extracellular] <=> H [cytoplasm or Unknown] + Uracil [cytoplasm or Unknown]
   Genes: BG10992 or BG12492

215. Urea transport via facilitate diffusion
   Urea [extracellular] <=> Urea [cytoplasm or Unknown]

216. uridine transport in via proton symport
   H [extracellular] + Uridine [extracellular] => H [cytoplasm or Unknown] + Uridine [cytoplasm or Unknown]
   Genes: BG10984 or BG14047 or BG11150

217. L valine transport in via proton symport
   H [extracellular] + L_Valine [extracellular] => H [cytoplasm or Unknown] + L_Valine [cytoplasm or Unknown]
   Genes: BG11918 or (BG11915 and BG11916) or BG12573

218. xanthine transport inout via proton symport
   H [extracellular] + Xanthine [extracellular] <=> H [cytoplasm or Unknown] + Xanthine [cytoplasm or Unknown]
   Genes: BG11080

219. Xanthosine transport via proton symport
   H [extracellular] + Xanthosine [extracellular] <=> H [cytoplasm or Unknown] + Xanthosine [cytoplasm or Unknown]
   Genes: BG12548

220. D xylose transport in via proton symport
   H [extracellular] + D_Xylose [extracellular] => H [cytoplasm or Unknown] + D_Xylose [cytoplasm or Unknown]
   Genes: BG11907

221. beta Alanine transport in via proton symport
   beta_Alanine [extracellular] + H [extracellular] => beta_Alanine [cytoplasm or Unknown] + H [cytoplasm or Unknown]
   Genes: BG11328

222. acetoin transport via ABC system
   R Acetoin [extracellular] + ATP [cytoplasm or Unknown] + H2O [cytoplasm or Unknown] => R Acetoin [cytoplasm or Unknown] + ADP [cytoplasm or Unknown] + H [cytoplasm or Unknown] + Phosphate [cytoplasm or Unknown]
   Genes: BG13912 and BG13913 and BG13914 and BG13915 and BG13916

223. acetoin efflux via ABC system
   R Acetoin [cytoplasm or Unknown] + ATP [cytoplasm or Unknown] + H2O [cytoplasm or Unknown] => R Acetoin [extracellular] + ADP [cytoplasm or Unknown] + H [cytoplasm or Unknown] + Phosphate [cytoplasm or Unknown]
   Genes: BG13912 and BG13913 and BG13914 and BG13915 and BG13916

224. calcium efflux via ABC system, EC 3.6.3, 3.6.3.8
   ATP [cytoplasm or Unknown] + Calcium [cytoplasm or Unknown] + H2O [cytoplasm or Unknown] => ADP [cytoplasm or Unknown] + Calcium [extracellular] + H [cytoplasm or Unknown] + Phosphate [cytoplasm or Unknown]
   Genes: BG13384

225. calcium transport inout via proton antiporter
   Calcium [cytoplasm or Unknown] + H [extracellular] <=> Calcium [extracellular] + H [cytoplasm or Unknown]
   Genes: BG12922

226. citrate transport in via Ca complex
   Calcium [extracellular] + Citrate [extracellular] + H [extracellular] => Calcium [cytoplasm or Unknown] + Citrate [cytoplasm or Unknown] + H [cytoplasm or Unknown]
   Genes: BG11832 or BG11146

227. cadminum transport out via antiport
   Cadmium [cytoplasm or Unknown] + H [extracellular] + K [extracellular] => Cadmium [extracellular] + H [cytoplasm or Unknown] + K [cytoplasm or Unknown]
   Genes: BG11931

228. potassium transport out via proton antiport
   H [extracellular] + K [cytoplasm or Unknown] => H [cytoplasm or Unknown] + K [extracellular]
   Genes: BG12356 or BG12343 or BG12355 or BG12357 or BG12345 or BG12344

229. potassium irreversible transport via proton symporter
   H [extracellular] + K [extracellular] => H [cytoplasm or Unknown] + K [cytoplasm or Unknown]
   Genes: (BG13943 and BG13956) or (BG10991 and BG13275) or BG11980

230. potassium transport via voltage gated ion channel
   K [extracellular] <=> K [cytoplasm or Unknown]
   Genes: BG12369

231. zinc transport out via antiport
   H [extracellular] + K [extracellular] + Zinc [cytoplasm or Unknown] => H [cytoplasm or Unknown] + K [cytoplasm or Unknown] + Zinc [extracellular]
   Genes: BG11931

232. citrate transport in via Zn complex
   Citrate [extracellular] + H [extracellular] + Zinc [extracellular] => Citrate [cytoplasm or Unknown] + H [cytoplasm or Unknown] + Zinc [cytoplasm or Unknown]
   Genes: BG11832

233. zinc transport in via ABC system
   ATP [cytoplasm or Unknown] + H2O [cytoplasm or Unknown] + Zinc [extracellular] => ADP [cytoplasm or Unknown] + H [cytoplasm or Unknown] + Phosphate [cytoplasm or Unknown] + Zinc [cytoplasm or Unknown]
   Genes: BG12763 and BG12764 and BG12765

234. citrate transport in via Mg complex
   Citrate [extracellular] + H [extracellular] + Mg [extracellular] => Citrate [cytoplasm or Unknown] + H [cytoplasm or Unknown] + Mg [cytoplasm or Unknown]
   Genes: BG11832

235. magnesium transport inout via permease no H
   Mg [cytoplasm or Unknown] <=> Mg [extracellular]
   Genes: BG13256 or BG12913 or BG11075

236. isocitrate transport in via Mg complex
   H [extracellular] + Isocitrate [extracellular] + Mg [extracellular] => H [cytoplasm or Unknown] + Isocitrate [cytoplasm or Unknown] + Mg [cytoplasm or Unknown]
   Genes: BG11832

237. L lactate reversible transport via proton symport
   H [extracellular] + L_Lactate [extracellular] <=> H [cytoplasm or Unknown] + L_Lactate [cytoplasm or Unknown]
   Genes: BG12001 or BG11875

238. malate HNa lactate antiporter
   2 H [extracellular] + L_Lactate [cytoplasm or Unknown] + L_Malate [extracellular] + Sodium [cytoplasm or Unknown] => 2 H [cytoplasm or Unknown] + L_Lactate [extracellular] + L_Malate [cytoplasm or Unknown] + Sodium [extracellular]
   Genes: BG11763

239. L methionine transport via ABC system
   ATP [cytoplasm or Unknown] + H2O [cytoplasm or Unknown] + L_Methionine [extracellular] => ADP [cytoplasm or Unknown] + H [cytoplasm or Unknown] + L_Methionine [cytoplasm or Unknown] + Phosphate [cytoplasm or Unknown]
   Genes: (BG14013 and BG14014 and BG14015) or (BG13884 and BG13885 and BG13886 and BG13887 and BG12604)

240. L methionine transport out via proton antiport
   H [extracellular] + L_Methionine [cytoplasm or Unknown] => H [cytoplasm or Unknown] + L_Methionine [extracellular]

241. nitrite transport in via proton symport
   H [extracellular] + Nitrite [extracellular] => H [cytoplasm or Unknown] + Nitrite [cytoplasm or Unknown]
   Genes: BG10594

242. nitrite transport out via proton antiport
   H [extracellular] + Nitrite [cytoplasm or Unknown] => H [cytoplasm or Unknown] + Nitrite [extracellular]
   Genes: BG11342 or BG10594

243. D ribose transport via ABC system, EC 3.6.3.17
   ATP [cytoplasm or Unknown] + H2O [cytoplasm or Unknown] + D_Ribose [extracellular] => ADP [cytoplasm or Unknown] + H [cytoplasm or Unknown] + Phosphate [cytoplasm or Unknown] + D_Ribose [cytoplasm or Unknown]
   Genes: BG10879 and BG10881 and BG10880 and BG10878

244. D ribose transport out via ABC system
   ATP [cytoplasm or Unknown] + H2O [cytoplasm or Unknown] + D_Ribose [cytoplasm or Unknown] => ADP [cytoplasm or Unknown] + H [cytoplasm or Unknown] + Phosphate [cytoplasm or Unknown] + D_Ribose [extracellular]
   Genes: BG10879 and BG10881 and BG10880 and BG10878

Subsystem: Transport